Organism: Borrelia turicatae (strain 91E135)

Sub-pathway: AMP from ADP
Step 1 of 1: Adenylate kinase, gene adk (BT0417), UniProt A1QZK3, EC 2.7.4.3
  AMP + ATP = 2 ADP [RHEA:12973]
  Location: Cytoplasm
  Function: Catalyzes the reversible transfer of the terminal phosphate group between ATP and AMP. Plays an important role in cellular energy homeostasis and in adenine nucleotide metabolism.
  Evidence for the pathway: by sequence model

Pathway: AMP biosynthesis via salvage pathway (purine metabolism) in Borrelia turicatae (strain 91E135).
